NrdR - Frankineae/Propionibacterineae/Pseudonocardiaceae
Frankineae/Propionibacterineae/Pseudonocardiaceae, RegPrecise 3

Biological process: Deoxyribonucleotide biosynthesis
Effector: Deoxyribonucleotides
Regulator family: NrdR
Regulator type: Transcription factor
Regulation mode: repressor
Genomes: Frankia sp. EAN1pec (2 genes); Frankia sp. CcI3 (2 genes); Nocardioides sp. JS614 (2 genes); Propionibacterium acnes KPA171202 (6 genes); Acidothermus cellulolyticus 11B (2 genes); Saccharopolyspora erythraea NRRL 2338 (4 genes); Actinosynnema mirum DSM 43827 (4 genes); Saccharomonospora viridis DSM 43017 (4 genes); Nakamurella multipartita DSM 44233 (2 genes)
Most common sites: ACACAACATCTTGTAG, ACACAACATCTGGTGC, CCACTACATCTAGTAC, ACCCTTTATCTTGTGC, GCACCAGATGTAGGGG, GCCCTTCATATAGTGA

Regulated gene orthologs, most conserved first:
- nrdR (Ribonucleotide reductase transcriptional regulator NrdR): 9 of 9 genomes (Franean1_1234, Francci3_3508, Noca_3812, PPA1025, Acel_1477, SACE_1763, Amir_1432, Svir_27580, Namu_3977)
- nrdJ (Ribonucleotide reductase of class II (coenzyme B12-dependent) (EC 1.17.4.1) @ intein-containing): 9 of 9 genomes (Franean1_1235, Francci3_3507, Noca_3811, PPA1026, Acel_1476, SACE_1764, Amir_1431, Svir_27570, Namu_3976)
- nrdA (Ribonucleotide reductase of class Ia (aerobic), alpha subunit (EC 1.17.4.1)): 4 of 9 genomes (PPA2121, SACE_1283, Amir_3157, Svir_16410)
- nrdB (Ribonucleotide reductase of class Ia (aerobic), beta subunit (EC 1.17.4.1)): 4 of 9 genomes (PPA2122, SACE_1282, Amir_3158, Svir_16400)
- nrdD (Ribonucleotide reductase of class III (anaerobic), large subunit (EC 1.17.4.2)): 1 of 9 genomes (PPA2137)
- nrdG (Ribonucleotide reductase of class III (anaerobic), activating protein (EC 1.97.1.4)): 1 of 9 genomes (PPA2136)
